Ortholog: multicomponent Na+:H+ antiporter subunit F
KEGG ortholog K05570
Symbol: mnhF, mrpF

[Functional classification]
- KEGG Orthology (KO) > Brite Hierarchies > Protein families: signaling and cellular processes > Transporters
- Transporters > Other transporters > Electrochemical potential-driven transporters

[Genes in model organisms]
- Bacillus subtilis subsp. subtilis 168: mrpF
- Synechocystis sp. PCC 6803: ssr3409

[Cross-references]
- COG: COG2212
- TC: 2.A.63.1 2.A.63.2

[References]
- Hiramatsu T et al. A putative multisubunit Na+/H+ antiporter from Staphylococcus aureus. J Bacteriol 180:6642-8 (1998) PMID:9852009
- Swartz TH et al. The Mrp system: a giant among monovalent cation/proton antiporters? Extremophiles 9:345-54 (2005) PMID:15980940
- Fukaya F et al. An Mrp-like cluster in the halotolerant cyanobacterium Aphanothece halophytica functions as a Na+/H+ antiporter. Appl Environ Microbiol 75:6626-9 (2009) PMID:19700555
